Pathway: lipopolysaccharide biosynthesis
Organism: Vibrio campbellii (strain ATCC BAA-1116)

Class: Bacterial outer membrane biogenesis

Member: 2-dehydro-3-deoxyphosphooctonate aldolase, gene kdsA (VIBHAR_01254), UniProt A7MY69, EC 2.5.1.55
  D-arabinose 5-phosphate + phosphoenolpyruvate + H2O = 3-deoxy-alpha-D-manno-2-octulosonate-8-phosphate + phosphate [RHEA:14053]
  Location: Cytoplasm
  Evidence for the pathway: by sequence model
Member: 3-deoxy-manno-octulosonate cytidylyltransferase, gene kdsB (VIBHAR_01538), UniProt A7MV12, EC 2.7.7.38
  3-deoxy-alpha-D-manno-oct-2-ulosonate + CTP = CMP-3-deoxy-beta-D-manno-octulosonate + diphosphate [RHEA:23448]
  Location: Cytoplasm
  Function: Activates KDO (a required 8-carbon sugar) for incorporation into bacterial lipopolysaccharide in Gram-negative bacteria.
  Evidence for the pathway: by sequence model
